One subsystem of iJO1366, a genome-scale metabolic model of Escherichia coli str. K-12 substr. MG1655: 134 reactions and 53 genes.

1. 3-oxoacyl-[acyl-carrier-protein] reductase (n-C4:0), EC 1.1.1.100
   Acetoacetyl-ACP + H+ + NADPH ⇌ (3R)-3-Hydroxyacyl-[acyl-carrier protein] + NADP+  (cytosol)
   Genes: fabG [b1093]

2. 3-hydroxyacyl-[acyl-carrier-protein] dehydratase (n-C4:0), EC 4.2.1.58
   (3R)-3-Hydroxyacyl-[acyl-carrier protein] → But-2-enoyl-[acyl-carrier protein] + H2O  (cytosol)
   Genes: fabA [b0954] or fabZ [b0180]

3. Enoyl-[acyl-carrier-protein] reductase (NADH) (n-C4:0), EC 2.3.1.-
   But-2-enoyl-[acyl-carrier protein] + H+ + NADH → Butyryl-ACP (n-C4:0ACP) + NAD+  (cytosol)
   Genes: fabI [b1288]

4. 3-oxoacyl-[acyl-carrier-protein] synthase (n-C6:0), EC 2.3.1.86
   Butyryl-ACP (n-C4:0ACP) + H+ + Malonyl-[acyl-carrier protein] → 3-Oxohexanoyl-[acyl-carrier protein] + Acyl carrier protein + CO2  (cytosol)
   Genes: fabF [b1095] or fabB [b2323]

5. 3-oxoacyl-[acyl-carrier-protein] reductase (n-C6:0), EC 2.3.1.86, 2.3.1.-, 2.3.1.85, 1.1.1.100
   3-Oxohexanoyl-[acyl-carrier protein] + H+ + NADPH ⇌ (R)-3-Hydroxyhexanoyl-[acyl-carrier protein] + NADP+  (cytosol)
   Genes: fabG [b1093]

6. 3-hydroxyacyl-[acyl-carrier-protein] dehydratase (n-C6:0), EC 2.3.1.85, 4.2.1.58, 2.3.1.86, 4.2.1.59, 2.3.1.-
   (R)-3-Hydroxyhexanoyl-[acyl-carrier protein] → H2O + Trans-Hex-2-enoyl-[acyl-carrier protein]  (cytosol)
   Genes: fabA [b0954] or fabZ [b0180]

7. Enoyl-[acyl-carrier-protein] reductase (NADH) (n-C6:0), EC 2.3.1.-
   H+ + NADH + Trans-Hex-2-enoyl-[acyl-carrier protein] → Hexanoyl-ACP (n-C6:0ACP) + NAD+  (cytosol)
   Genes: fabI [b1288]

8. 3-oxoacyl-[acyl-carrier-protein] synthase (n-C8:0), EC 2.3.1.86
   H+ + Hexanoyl-ACP (n-C6:0ACP) + Malonyl-[acyl-carrier protein] → 3-Oxooctanoyl-[acyl-carrier protein] + Acyl carrier protein + CO2  (cytosol)
   Genes: fabB [b2323] or fabF [b1095]

9. 3-oxoacyl-[acyl-carrier-protein] reductase (n-C8:0), EC 2.3.1.86, 2.3.1.-, 2.3.1.85, 1.1.1.100
   3-Oxooctanoyl-[acyl-carrier protein] + H+ + NADPH ⇌ (R)-3-Hydroxyoctanoyl-[acyl-carrier protein] + NADP+  (cytosol)
   Genes: fabG [b1093]

10. 3-hydroxyacyl-[acyl-carrier-protein] dehydratase (n-C8:0), EC 2.3.1.85, 4.2.1.58, 2.3.1.86, 4.2.1.61, 4.2.1.59, 2.3.1.-
   (R)-3-Hydroxyoctanoyl-[acyl-carrier protein] → H2O + Trans-Oct-2-enoyl-[acyl-carrier protein]  (cytosol)
   Genes: fabA [b0954] or fabZ [b0180]

11. Enoyl-[acyl-carrier-protein] reductase (NADH) (n-C8:0), EC 2.3.1.-
   H+ + NADH + Trans-Oct-2-enoyl-[acyl-carrier protein] → NAD+ + Octanoyl-ACP (n-C8:0ACP)  (cytosol)
   Genes: fabI [b1288]

12. 3-oxoacyl-[acyl-carrier-protein] synthase (n-C10:0), EC 2.3.1.86
   H+ + Malonyl-[acyl-carrier protein] + Octanoyl-ACP (n-C8:0ACP) → 3-Oxodecanoyl-[acyl-carrier protein] + Acyl carrier protein + CO2  (cytosol)
   Genes: fabB [b2323] or fabF [b1095]

13. 3-oxoacyl-[acyl-carrier-protein] reductase (n-C10:0), EC 2.3.1.86, 2.3.1.-, 2.3.1.85, 1.1.1.100
   3-Oxodecanoyl-[acyl-carrier protein] + H+ + NADPH ⇌ (R)-3-Hydroxydecanoyl-[acyl-carrier protein] + NADP+  (cytosol)
   Genes: fabG [b1093]

14. 3-hydroxyacyl-[acyl-carrier-protein] dehydratase (n-C10:0), EC 2.3.1.85, 4.2.1.58, 4.2.1.60, 2.3.1.86, 4.2.1.61, 4.2.1.59, 2.3.1.-
   (R)-3-Hydroxydecanoyl-[acyl-carrier protein] → H2O + Trans-Dec-2-enoyl-[acyl-carrier protein]  (cytosol)
   Genes: fabA [b0954] or fabZ [b0180]

15. Enoyl-[acyl-carrier-protein] reductase (NADH) (n-C10:0), EC 2.3.1.-
   H+ + NADH + Trans-Dec-2-enoyl-[acyl-carrier protein] → Decanoyl-ACP (n-C10:0ACP) + NAD+  (cytosol)
   Genes: fabI [b1288]

16. 3-oxoacyl-[acyl-carrier-protein] synthase (n-C12:0), EC 2.3.1.86
   Decanoyl-ACP (n-C10:0ACP) + H+ + Malonyl-[acyl-carrier protein] → 3-Oxododecanoyl-[acyl-carrier protein] + Acyl carrier protein + CO2  (cytosol)
   Genes: fabF [b1095] or fabB [b2323]

17. 3-oxoacyl-[acyl-carrier-protein] reductase (n-C12:0), EC 2.3.1.86, 2.3.1.-, 2.3.1.85, 1.1.1.100
   3-Oxododecanoyl-[acyl-carrier protein] + H+ + NADPH ⇌ (R)-3-Hydroxydodecanoyl-[acyl-carrier protein] + NADP+  (cytosol)
   Genes: fabG [b1093]

18. 3-hydroxyacyl-[acyl-carrier-protein] dehydratase (n-C12:0), EC 2.3.1.85, 4.2.1.58, 4.2.1.60, 2.3.1.86, 4.2.1.61, 4.2.1.59, 2.3.1.-
   (R)-3-Hydroxydodecanoyl-[acyl-carrier protein] → H2O + Trans-Dodec-2-enoyl-[acyl-carrier protein]  (cytosol)
   Genes: fabZ [b0180] or fabA [b0954]

19. Enoyl-[acyl-carrier-protein] reductase (NADH) (n-C12:0), EC 2.3.1.-
   H+ + NADH + Trans-Dodec-2-enoyl-[acyl-carrier protein] → Dodecanoyl-ACP (n-C12:0ACP) + NAD+  (cytosol)
   Genes: fabI [b1288]

20. 3-oxoacyl-[acyl-carrier-protein] synthase (n-C14:0), EC 2.3.1.86
   Dodecanoyl-ACP (n-C12:0ACP) + H+ + Malonyl-[acyl-carrier protein] → 3-Oxotetradecanoyl-[acyl-carrier protein] + Acyl carrier protein + CO2  (cytosol)
   Genes: fabB [b2323] or fabF [b1095]

21. 3-oxoacyl-[acyl-carrier-protein] reductase (n-C14:0), EC 2.3.1.86, 2.3.1.-, 2.3.1.85, 1.1.1.100
   3-Oxotetradecanoyl-[acyl-carrier protein] + H+ + NADPH ⇌ (R)-3-Hydroxytetradecanoyl-[acyl-carrier protein] + NADP+  (cytosol)
   Genes: fabG [b1093]

22. 3-hydroxyacyl-[acyl-carrier-protein] dehydratase (n-C14:0), EC 2.3.1.85, 2.3.1.86, 4.2.1.61, 4.2.1.59, 2.3.1.-
   (R)-3-Hydroxytetradecanoyl-[acyl-carrier protein] → H2O + Trans-Tetradec-2-enoyl-[acyl-carrier protein]  (cytosol)
   Genes: fabA [b0954] or fabZ [b0180]

23. Enoyl-[acyl-carrier-protein] reductase (NADH) (n-C14:0), EC 2.3.1.-
   H+ + NADH + Trans-Tetradec-2-enoyl-[acyl-carrier protein] → Myristoyl-ACP (n-C14:0ACP) + NAD+  (cytosol)
   Genes: fabI [b1288]

24. 3-oxoacyl-[acyl-carrier-protein] synthase (n-C16:0), EC 2.3.1.86
   H+ + Malonyl-[acyl-carrier protein] + Myristoyl-ACP (n-C14:0ACP) → 3-Oxohexadecanoyl-[acyl-carrier protein] + Acyl carrier protein + CO2  (cytosol)
   Genes: fabB [b2323] or fabF [b1095]

25. 3-oxoacyl-[acyl-carrier-protein] reductase (n-C16:0), EC 2.3.1.86, 2.3.1.-, 2.3.1.85, 1.1.1.100
   3-Oxohexadecanoyl-[acyl-carrier protein] + H+ + NADPH ⇌ R-3-hydroxypalmitoyl-[acyl-carrier protein] + NADP+  (cytosol)
   Genes: fabG [b1093]

26. 3-hydroxyacyl-[acyl-carrier-protein] dehydratase (n-C16:0), EC 2.3.1.85, 2.3.1.86, 4.2.1.61, 4.2.1.59, 2.3.1.-
   R-3-hydroxypalmitoyl-[acyl-carrier protein] → H2O + Trans-Hexadec-2-enoyl-[acyl-carrier protein]  (cytosol)
   Genes: fabA [b0954] or fabZ [b0180]

27. Enoyl-[acyl-carrier-protein] reductase (NADH) (n-C16:0), EC 1.3.1.9
   H+ + NADH + Trans-Hexadec-2-enoyl-[acyl-carrier protein] → NAD+ + Palmitoyl-ACP (n-C16:0ACP)  (cytosol)
   Genes: fabI [b1288]

28. 3-oxoacyl-[acyl-carrier-protein] synthase (n-C18:0), EC 2.3.1.41
   H+ + Malonyl-[acyl-carrier protein] + Palmitoyl-ACP (n-C16:0ACP) → 3-Oxooctadecanoyl-[acyl-carrier protein] + Acyl carrier protein + CO2  (cytosol)
   Genes: fabF [b1095] or fabB [b2323]

29. 3-oxoacyl-[acyl-carrier-protein] reductase (n-C18:0), EC 1.1.1.100
   3-Oxooctadecanoyl-[acyl-carrier protein] + H+ + NADPH ⇌ (R)-3-Hydroxyoctadecanoyl-[acyl-carrier protein] + NADP+  (cytosol)
   Genes: fabG [b1093]

30. 3-hydroxyacyl-[acyl-carrier-protein] dehydratase (n-C18:0), EC 4.2.1.61, 4.2.1.-, 2.3.1.-
   (R)-3-Hydroxyoctadecanoyl-[acyl-carrier protein] → H2O + Trans-octadec-2-enoyl-[acyl-carrier protein]  (cytosol)
   Genes: fabA [b0954] or fabZ [b0180]

31. Enoyl-[acyl-carrier-protein] reductase (NADH) (n-C18:0), EC 1.3.1.9
   H+ + NADH + Trans-octadec-2-enoyl-[acyl-carrier protein] → NAD+ + Octadecanoyl-ACP (n-C18:0ACP)  (cytosol)
   Genes: fabI [b1288]

32. Enoyl-[acyl-carrier-protein] reductase (NADPH) (n-C18:0), EC 1.3.1.10
   H+ + NADPH + Trans-octadec-2-enoyl-[acyl-carrier protein] → NADP+ + Octadecanoyl-ACP (n-C18:0ACP)  (cytosol)
   Genes: fabI [b1288]

33. Acyl-[acyl-carrier-protein] synthetase (n-C14:0), EC 6.2.1.20
   Acyl carrier protein + ATP + Tetradecanoate (n-C14:0) → AMP + Myristoyl-ACP (n-C14:0ACP) + Diphosphate  (cytosol)
   Genes: aas [b2836] and acpP [b1094]

34. Fatty-acyl-ACP hydrolase, EC 3.1.2.14
   H2O + Myristoyl-ACP (n-C14:0ACP) → Acyl carrier protein + H+ + Tetradecanoate (n-C14:0)  (cytosol)
   Genes: acpH [b0404]

35. Acyl-[acyl-carrier-protein] synthetase  (n-C14:1), EC 6.2.1.20
   Acyl carrier protein + ATP + Tetradecenoate (n-C14:1) → AMP + Diphosphate + Cis-tetradec-7-enoyl-[acyl-carrier protein] (n-C14:1)  (cytosol)
   Genes: aas [b2836] and acpP [b1094]

36. 3-oxoacyl-[acyl-carrier-protein] synthase (n-C16:1), EC 2.3.1.41
   H+ + Malonyl-[acyl-carrier protein] + Cis-tetradec-7-enoyl-[acyl-carrier protein] (n-C14:1) → 3-oxo-cis-palm-9-eoyl-[acyl-carrier protein] + Acyl carrier protein + CO2  (cytosol)
   Genes: fabB [b2323]

37. 3-oxoacyl-[acyl-carrier-protein] reductase (n-C16:1), EC 1.1.1.100
   3-oxo-cis-palm-9-eoyl-[acyl-carrier protein] + H+ + NADPH → (R)-3-hydroxy-cis-palm-9-eoyl-[acyl-carrier protein] + NADP+  (cytosol)
   Genes: fabG [b1093]

38. 3-hydroxyacyl-[acyl-carrier-protein] dehydratase (n-C16:1), EC 4.2.1.61
   (R)-3-hydroxy-cis-palm-9-eoyl-[acyl-carrier protein] → H2O + Trans-3-cis-9-palmitoleoyl-[acyl-carrier protein]  (cytosol)
   Genes: fabZ [b0180] or fabA [b0954]

39. Enoyl-[acyl-carrier-protein] reductase (NADH) (n-C16:1), EC 1.3.1.9
   H+ + NADH + Trans-3-cis-9-palmitoleoyl-[acyl-carrier protein] → Cis-hexadec-9-enoyl-[acyl-carrier protein] (n-C16:1) + NAD+  (cytosol)
   Genes: fabI [b1288]

40. 3-oxoacyl-[acyl-carrier-protein] synthase (n-C18:1), EC 2.3.1.179
   H+ + Cis-hexadec-9-enoyl-[acyl-carrier protein] (n-C16:1) + Malonyl-[acyl-carrier protein] → 3-oxo-cis-vacc-11-enoyl-[acyl-carrier protein] + Acyl carrier protein + CO2  (cytosol)
   Genes: fabF [b1095]

41. 3-oxoacyl-[acyl-carrier-protein] reductase (n-C18:1), EC 1.1.1.100
   3-oxo-cis-vacc-11-enoyl-[acyl-carrier protein] + H+ + NADPH → (R)-3-hydroxy-cis-vacc-11-enoyl-[acyl-carrier protein] + NADP+  (cytosol)
   Genes: fabG [b1093]

42. 3-hydroxyacyl-[acyl-carrier-protein] dehydratase (n-C18:1), EC 4.2.1.61
   (R)-3-hydroxy-cis-vacc-11-enoyl-[acyl-carrier protein] → H2O + Trans-3-cis-11-vacceoyl-[acyl-carrier protein]  (cytosol)
   Genes: fabA [b0954] or fabZ [b0180]

43. Enoyl-[acyl-carrier-protein] reductase (NADH) (n-C18:1), EC 1.3.1.9
   H+ + NADH + Trans-3-cis-11-vacceoyl-[acyl-carrier protein] → NAD+ + Cis-octadec-11-enoyl-[acyl-carrier protein] (n-C18:1)  (cytosol)
   Genes: fabI [b1288]

44. Enoyl-[acyl-carrier-protein] reductase (NADPH) (n-C18:1), EC 1.3.1.10
   H+ + NADPH + Trans-3-cis-11-vacceoyl-[acyl-carrier protein] → NADP+ + Cis-octadec-11-enoyl-[acyl-carrier protein] (n-C18:1)  (cytosol)
   Genes: fabI [b1288]

45. Acyl-[acyl-carrier-protein] synthetase  (n-C16:0), EC 6.2.1.20
   Acyl carrier protein + ATP + Hexadecanoate (n-C16:0) → AMP + Palmitoyl-ACP (n-C16:0ACP) + Diphosphate  (cytosol)
   Genes: aas [b2836] and acpP [b1094]

46. Fatty-acyl-ACP hydrolase, EC 3.1.2.14
   H2O + Palmitoyl-ACP (n-C16:0ACP) → Acyl carrier protein + H+ + Hexadecanoate (n-C16:0)  (cytosol)
   Genes: acpH [b0404]

47. Acyl-[acyl-carrier-protein] synthetase  (n-C16:1)
   Acyl carrier protein + ATP + Hexadecenoate (n-C16:1) → AMP + Cis-hexadec-9-enoyl-[acyl-carrier protein] (n-C16:1) + Diphosphate  (cytosol)
   Genes: aas [b2836] and acpP [b1094]

48. Fatty-acyl-ACP hydrolase, EC 3.1.2.14
   H2O + Cis-hexadec-9-enoyl-[acyl-carrier protein] (n-C16:1) → Acyl carrier protein + H+ + Hexadecenoate (n-C16:1)  (cytosol)
   Genes: acpH [b0404]

49. Acyl-[acyl-carrier-protein] synthetase  (n-C18:1)
   Acyl carrier protein + ATP + Octadecenoate (n-C18:1) → AMP + Cis-octadec-11-enoyl-[acyl-carrier protein] (n-C18:1) + Diphosphate  (cytosol)
   Genes: aas [b2836] and acpP [b1094]

50. Acyl-[acyl-carrier-protein] synthetase  (n-C18:0), EC 6.2.1.20
   Acyl carrier protein + ATP + Octadecanoate (n-C18:0) → AMP + Octadecanoyl-ACP (n-C18:0ACP) + Diphosphate  (cytosol)
   Genes: aas [b2836] and acpP [b1094]

51. Acyl-[acyl-carrier-protein] synthetase  (n-C12:0), EC 6.2.1.
   Acyl carrier protein + ATP + Dodecanoate (n-C12:0) → AMP + Dodecanoyl-ACP (n-C12:0ACP) + Diphosphate  (cytosol)
   Genes: aas [b2836] and acpP [b1094]

52. Fatty-acyl-ACP hydrolase, EC 3.1.2.21
   Dodecanoyl-ACP (n-C12:0ACP) + H2O → Acyl carrier protein + Dodecanoate (n-C12:0) + H+  (cytosol)
   Genes: acpH [b0404]

53. Acyl-[acyl-carrier-protein] synthetase  (n-C10:0), EC 6.2.1.20
   Acyl carrier protein + ATP + Decanoate (n-C10:0) → AMP + Decanoyl-ACP (n-C10:0ACP) + Diphosphate  (cytosol)
   Genes: aas [b2836] and acpP [b1094]

54. Fatty-acyl-ACP hydrolase, EC 3.1.2.21
   Decanoyl-ACP (n-C10:0ACP) + H2O → Acyl carrier protein + Decanoate (n-C10:0) + H+  (cytosol)
   Genes: acpH [b0404]

55. Acyl-[acyl-carrier-protein] synthetase  (n-C8:0), EC 6.2.1.
   Acyl carrier protein + ATP + Octanoate (n-C8:0) → AMP + Octanoyl-ACP (n-C8:0ACP) + Diphosphate  (cytosol)
   Genes: aas [b2836] and acpP [b1094]

56. Fatty-acyl-ACP hydrolase, EC 3.1.2.21
   H2O + Octanoyl-ACP (n-C8:0ACP) → Acyl carrier protein + H+ + Octanoate (n-C8:0)  (cytosol)
   Genes: acpH [b0404]

57. Enoyl-[acyl-carrier-protein] reductase (NADPH) (n-C16:1), EC 1.3.1.10
   H+ + NADPH + Trans-3-cis-9-palmitoleoyl-[acyl-carrier protein] → Cis-hexadec-9-enoyl-[acyl-carrier protein] (n-C16:1) + NADP+  (cytosol)
   Genes: fabI [b1288]

58. Fatty-acyl-ACP hydrolase, EC 3.1.2.14
   H2O + Cis-tetradec-7-enoyl-[acyl-carrier protein] (n-C14:1) → Acyl carrier protein + H+ + Tetradecenoate (n-C14:1)  (cytosol)
   Genes: acpH [b0404]

59. Enoyl-[acyl-carrier-protein] reductase (NADPH) (n-C16:0), EC 1.3.1.10
   H+ + NADPH + Trans-Hexadec-2-enoyl-[acyl-carrier protein] → NADP+ + Palmitoyl-ACP (n-C16:0ACP)  (cytosol)
   Genes: fabI [b1288]

60. Enoyl-[acyl-carrier-protein] reductase (NADPH) (n-C14:0), EC 2.3.1.86
   H+ + NADPH + Trans-Tetradec-2-enoyl-[acyl-carrier protein] → Myristoyl-ACP (n-C14:0ACP) + NADP+  (cytosol)
   Genes: fabI [b1288]

61. Enoyl-[acyl-carrier-protein] reductase (NADPH) (n-C12:0), EC 2.3.1.86
   H+ + NADPH + Trans-Dodec-2-enoyl-[acyl-carrier protein] → Dodecanoyl-ACP (n-C12:0ACP) + NADP+  (cytosol)
   Genes: fabI [b1288]

62. Enoyl-[acyl-carrier-protein] reductase (NADPH) (n-C10:0), EC 2.3.1.86
   H+ + NADPH + Trans-Dec-2-enoyl-[acyl-carrier protein] → Decanoyl-ACP (n-C10:0ACP) + NADP+  (cytosol)
   Genes: fabI [b1288]

63. Trans-2-decenoyl-ACP isomerase
   Trans-Dec-2-enoyl-[acyl-carrier protein] ⇌ Cis-dec-3-enoyl-[acyl-carrier protein] (n-C10:1)  (cytosol)
   Genes: fabA [b0954]

64. 3-oxoacyl-[acyl-carrier-protein] synthase (n-C12:1), EC 2.3.1.41
   Cis-dec-3-enoyl-[acyl-carrier protein] (n-C10:1) + H+ + Malonyl-[acyl-carrier protein] → 3-oxo-cis-dodec-5-enoyl-[acyl-carrier protein] + Acyl carrier protein + CO2  (cytosol)
   Genes: fabB [b2323]

65. 3-oxoacyl-[acyl-carrier-protein] reductase (n-C12:1), EC 1.1.1.100
   3-oxo-cis-dodec-5-enoyl-[acyl-carrier protein] + H+ + NADPH → (R)-3-hydroxy-cis-dodec-5-enoyl-[acyl-carrier protein] + NADP+  (cytosol)
   Genes: fabG [b1093]

66. 3-hydroxyacyl-[acyl-carrier-protein] dehydratase (n-C12:1), EC 4.2.1.61
   (R)-3-hydroxy-cis-dodec-5-enoyl-[acyl-carrier protein] → H2O + Trans-3-cis-5-dodecenoyl-[acyl-carrier protein]  (cytosol)
   Genes: fabZ [b0180] or fabA [b0954]

67. Enoyl-[acyl-carrier-protein] reductase (NADH) (n-C12:1), EC 1.3.1.9
   H+ + NADH + Trans-3-cis-5-dodecenoyl-[acyl-carrier protein] → Cis-dodec-5-enoyl-[acyl-carrier protein] (n-C12:1) + NAD+  (cytosol)
   Genes: fabI [b1288]

68. 3-oxoacyl-[acyl-carrier-protein] synthase (n-C14:1), EC 2.3.1.41
   Cis-dodec-5-enoyl-[acyl-carrier protein] (n-C12:1) + H+ + Malonyl-[acyl-carrier protein] → 3-oxo-cis-myristol-7-eoyl-[acyl-carrier protein] + Acyl carrier protein + CO2  (cytosol)
   Genes: fabB [b2323]

69. 3-oxoacyl-[acyl-carrier-protein] reductase (n-C14:1), EC 1.1.1.100
   3-oxo-cis-myristol-7-eoyl-[acyl-carrier protein] + H+ + NADPH → (R)-3-hydroxy-cis-myristol-7-eoyl-[acyl-carrier protein] + NADP+  (cytosol)
   Genes: fabG [b1093]

70. 3-hydroxyacyl-[acyl-carrier-protein] dehydratase (n-C14:1), EC 4.2.1.61
   (R)-3-hydroxy-cis-myristol-7-eoyl-[acyl-carrier protein] → H2O + Trans-3-cis-7-myristoleoyl-[acyl-carrier protein]  (cytosol)
   Genes: fabA [b0954] or fabZ [b0180]

71. Enoyl-[acyl-carrier-protein] reductase (NADH) (n-C14:1), EC 1.3.1.9
   H+ + NADH + Trans-3-cis-7-myristoleoyl-[acyl-carrier protein] → NAD+ + Cis-tetradec-7-enoyl-[acyl-carrier protein] (n-C14:1)  (cytosol)
   Genes: fabI [b1288]

72. Enoyl-[acyl-carrier-protein] reductase (NADPH) (n-C14:1), EC 1.3.1.10
   H+ + NADPH + Trans-3-cis-7-myristoleoyl-[acyl-carrier protein] → NADP+ + Cis-tetradec-7-enoyl-[acyl-carrier protein] (n-C14:1)  (cytosol)
   Genes: fabI [b1288]

73. Enoyl-[acyl-carrier-protein] reductase (NADPH) (n-C12:1), EC 1.3.1.10
   H+ + NADPH + Trans-3-cis-5-dodecenoyl-[acyl-carrier protein] → Cis-dodec-5-enoyl-[acyl-carrier protein] (n-C12:1) + NADP+  (cytosol)
   Genes: fabI [b1288]

74. Enoyl-[acyl-carrier-protein] reductase (NADPH) (n-C8:0), EC 2.3.1.86
   H+ + NADPH + Trans-Oct-2-enoyl-[acyl-carrier protein] → NADP+ + Octanoyl-ACP (n-C8:0ACP)  (cytosol)
   Genes: fabI [b1288]

75. Enoyl-[acyl-carrier-protein] reductase (NADPH) (n-C6:0), EC 2.3.1.86
   H+ + NADPH + Trans-Hex-2-enoyl-[acyl-carrier protein] → Hexanoyl-ACP (n-C6:0ACP) + NADP+  (cytosol)
   Genes: fabI [b1288]

76. Enoyl-[acyl-carrier-protein] reductase (NADPH) (n-C4:0), EC 2.3.1.86
   But-2-enoyl-[acyl-carrier protein] + H+ + NADPH → Butyryl-ACP (n-C4:0ACP) + NADP+  (cytosol)
   Genes: fabI [b1288]

77. D-alanine-D-alanine ligase (reversible), EC 6.3.2.4
   2 D-Alanine + ATP ⇌ ADP + D-Alanyl-D-alanine + H+ + Phosphate  (cytosol)
   Genes: ddlA [b0381] or ddlB [b0092]

78. UDP-N-acetylmuramoyl-L-alanyl-D-glutamyl-meso-2,6-diaminopimeloyl-D-alanyl-D-alanine synthetase, EC 6.3.2.10
   D-Alanyl-D-alanine + ATP + UDP-N-acetylmuramoyl-L-alanyl-D-gamma-glutamyl-meso-2,6-diaminopimelate → ADP + H+ + Phosphate + UDP-N-acetylmuramoyl-L-alanyl-D-glutamyl-meso-2,6-diaminopimeloyl-D-alanyl-D-alanine  (cytosol)
   Genes: murF [b0086]

79. Phospho-N-acetylmuramoyl-pentapeptide-transferase (meso-2,6-diaminopimelate), EC 2.7.8.13
   Undecaprenyl phosphate + UDP-N-acetylmuramoyl-L-alanyl-D-glutamyl-meso-2,6-diaminopimeloyl-D-alanyl-D-alanine → Undecaprenyl-diphospho-N-acetylmuramoyl-L-alanyl-D-glutamyl-meso-2,6-diaminopimeloyl-D-alanyl-D-alanine + UMP  (cytosol)
   Genes: mraY [b0087]

80. UDP-N-acetylglucosamine-N-acetylmuramyl-(pentapeptide)pyrophosphoryl-undecaprenol N-acetylglucosamine transferase, EC 2.4.1.227
   UDP-N-acetyl-D-glucosamine + Undecaprenyl-diphospho-N-acetylmuramoyl-L-alanyl-D-glutamyl-meso-2,6-diaminopimeloyl-D-alanyl-D-alanine → H+ + Undecaprenyl-diphospho-N-acetylmuramoyl-(N-acetylglucosamine)-L-ala-D-glu-meso-2,6-diaminopimeloyl-D-ala-D-ala + UDP  (cytosol)
   Genes: murG [b0090]

81. Ethanolamine ammonia-lyase, EC 4.3.1.7
   Ethanolamine → Acetaldehyde + Ammonium  (cytosol)
   Genes: eutC [b2440] and eutB [b2441]

82. Glucosamine-1-phosphate N-acetyltransferase, EC 2.3.1.4, 2.3.1.157
   Acetyl-CoA + D-Glucosamine 1-phosphate → N-Acetyl-D-glucosamine 1-phosphate + CoA + H+  (cytosol)
   Genes: glmU [b3730]

83. UDP-N-acetylglucosamine diphosphorylase, EC 2.7.7.23
   N-Acetyl-D-glucosamine 1-phosphate + H+ + UTP → Diphosphate + UDP-N-acetyl-D-glucosamine  (cytosol)
   Genes: glmU [b3730]

84. UDP-N-acetylglucosamine:undecaprenylphosphate N-acetylglucosamine -1-phosphate transferase
   UDP-N-acetyl-D-glucosamine + Undecaprenyl phosphate → UMP + Undecaprenyl diphospho N-acetyl-glucosamine  (cytosol)
   Genes: wecA [b3784]

85. UDP-N-acetyl-D-mannosaminuronic acid transferase, EC 2.4.1.180
   UDP-N-acetyl-D-mannosaminouronate + Undecaprenyl diphospho N-acetyl-glucosamine → H+ + UDP + Undecaprenyl-diphospho-N-acetylglucosamine-N-acetylmannosaminuronate  (cytosol)
   Genes: rffM [b3794]

86. DTDP-N-4-acetamido-4,6-dideoxy-D-galactose transferase, EC 2.4.1.325
   DTDP-4-acetamido-4,6-dideoxy-D-galactose + Undecaprenyl-diphospho-N-acetylglucosamine-N-acetylmannosaminuronate → DTDP + H+ + Undecaprenyl-diphospho N-acetylglucosamine-N-acetylmannosaminuronate-N-acetamido-4,6-dideoxy-D-galactose  (cytosol)
   Genes: wecF [b4481]

87. UDP-N-acetylglucosamine 2-epimerase, EC 5.1.3.14
   UDP-N-acetyl-D-glucosamine ⇌ UDP-N-acetyl-D-mannosamine  (cytosol)
   Genes: wecB [b3786]

88. UDP-N-acetyl-D-mannosamine oxidoreductase, EC 1.1.1.336
   H2O + 2 NAD+ + UDP-N-acetyl-D-mannosamine → 3 H+ + 2 NADH + UDP-N-acetyl-D-mannosaminouronate  (cytosol)
   Genes: wecC [b3787]

89. UDP-N-acetylglucosamine 1-carboxyvinyltransferase, EC 2.5.1.7
   Phosphoenolpyruvate + UDP-N-acetyl-D-glucosamine → Phosphate + UDP-N-acetyl-3-O-(1-carboxyvinyl)-D-glucosamine  (cytosol)
   Genes: murA [b3189]

90. UDP-N-acetylenolpyruvoylglucosamine reductase, EC 1.3.1.98
   H+ + NADPH + UDP-N-acetyl-3-O-(1-carboxyvinyl)-D-glucosamine → NADP+ + UDP-N-acetylmuramate  (cytosol)
   Genes: murB [b3972]

91. UDP-N-acetylmuramoyl-L-alanine synthetase, EC 6.3.2.8
   L-Alanine + ATP + UDP-N-acetylmuramate → ADP + H+ + Phosphate + UDP-N-acetylmuramoyl-L-alanine  (cytosol)
   Genes: murC [b0091]

92. UDP-N-acetylmuramoyl-L-alanyl-D-glutamate synthetase, EC 6.3.2.9
   ATP + D-Glutamate + UDP-N-acetylmuramoyl-L-alanine → ADP + H+ + Phosphate + UDP-N-acetylmuramoyl-L-alanyl-D-glutamate  (cytosol)
   Genes: murD [b0088]

93. UDP-N-acetylmuramoyl-L-alanyl-D-glutamyl-meso-2,6-diaminopimelate synthetase, EC 6.3.2.13
   Meso-2,6-Diaminoheptanedioate + ATP + UDP-N-acetylmuramoyl-L-alanyl-D-glutamate → ADP + H+ + Phosphate + UDP-N-acetylmuramoyl-L-alanyl-D-gamma-glutamyl-meso-2,6-diaminopimelate  (cytosol)
   Genes: murE [b0085]

94. Fatty-acid-CoA ligase (decanoate transport via vectoral Co-A coupling)
   ATP [cytosol] + CoA [cytosol] + Decanoate (n-C10:0) [periplasm] + H+ [periplasm] → AMP [cytosol] + Decanoyl-CoA (n-C10:0CoA) [cytosol] + H+ [cytosol] + Diphosphate [cytosol]
   Genes: fadD [b1805] or fadK [b1701]

95. Fatty-acid-CoA thioesterase (decanoate), EC 3.1.2.2
   Decanoyl-CoA (n-C10:0CoA) + H2O → CoA + Decanoate (n-C10:0) + H+  (cytosol)
   Genes: tesB [b0452]

96. Fatty-acid-CoA ligase (dodecanoate transport via vectoral Co-A coupling)
   ATP [cytosol] + CoA [cytosol] + Dodecanoate (n-C12:0) [periplasm] + H+ [periplasm] → AMP [cytosol] + Dodecanoyl-CoA (n-C12:0CoA) [cytosol] + H+ [cytosol] + Diphosphate [cytosol]
   Genes: fadK [b1701] or fadD [b1805]

97. Fatty-acid-CoA thioesterase (dodecanoate), EC 3.1.2.2
   Dodecanoyl-CoA (n-C12:0CoA) + H2O → CoA + Dodecanoate (n-C12:0) + H+  (cytosol)
   Genes: tesB [b0452]

98. Fatty-acid-CoA ligase (tetradecanoate transport via vectoral Co-A coupling)
   ATP [cytosol] + CoA [cytosol] + H+ [periplasm] + Tetradecanoate (n-C14:0) [periplasm] → AMP [cytosol] + H+ [cytosol] + Diphosphate [cytosol] + Tetradecanoyl-CoA (n-C14:0CoA) [cytosol]
   Genes: fadK [b1701] or fadD [b1805]

99. Fatty-acid-CoA thioesterase (tetradecanoate), EC 3.1.2.2
   H2O + Tetradecanoyl-CoA (n-C14:0CoA) → CoA + H+ + Tetradecanoate (n-C14:0)  (cytosol)
   Genes: tesB [b0452]

100. Glucose-1-phosphate thymidylyltransferase, EC 2.7.7.24
   DTTP + D-Glucose 1-phosphate + H+ → DTDPglucose + Diphosphate  (cytosol)
   Genes: rfbA [b2039] or rffH [b3789]

101. DTDPglucose 4,6-dehydratase, EC 4.2.1.46
   DTDPglucose → DTDP-4-dehydro-6-deoxy-D-glucose + H2O  (cytosol)
   Genes: rffG [b3788] or rfbB [b2041]

102. DTDP-4-amino-4,6-dideoxy-D-glucose transaminase, EC 2.6.1.59
   DTDP-4-dehydro-6-deoxy-D-glucose + L-Glutamate → 2-Oxoglutarate + DTDP-4-amino-4,6-dideoxy-D-galactose  (cytosol)
   Genes: wecE [b3791]

103. DTDP-4-amino-4,6-dideoxy-D-glucose acetyltransferase, EC 2.3.1.210
   Acetyl-CoA + DTDP-4-amino-4,6-dideoxy-D-galactose → CoA + DTDP-4-acetamido-4,6-dideoxy-D-galactose + H+  (cytosol)
   Genes: rffC [b3790]

104. DTDP-4-dehydrorhamnose 3,5-epimerase, EC 5.1.3.13
   DTDP-4-dehydro-6-deoxy-D-glucose → DTDP-4-dehydro-6-deoxy-L-mannose  (cytosol)
   Genes: rfbC [b2038]

105. DTDP-4-dehydrorhamnose reductase, EC 1.1.1.133
   DTDP-4-dehydro-6-deoxy-L-mannose + H+ + NADPH → DTDP-L-rhamnose + NADP+  (cytosol)
   Genes: rfbD [b2040]

106. Fatty-acid-CoA ligase (tetradecenoate transport via vectoral Co-A coupling)
   ATP [cytosol] + CoA [cytosol] + H+ [periplasm] + Tetradecenoate (n-C14:1) [periplasm] → AMP [cytosol] + H+ [cytosol] + Diphosphate [cytosol] + Tetradecenoyl-CoA (n-C14:1CoA) [cytosol]
   Genes: fadK [b1701] or fadD [b1805]

107. Fatty-acid-CoA thioesterase (tetradecenoate)
   H2O + Tetradecenoyl-CoA (n-C14:1CoA) → CoA + H+ + Tetradecenoate (n-C14:1)  (cytosol)
   Genes: tesB [b0452]

108. Fatty-acid-CoA ligase (hexadecanoate transport via vectoral Co-A coupling)
   ATP [cytosol] + CoA [cytosol] + H+ [periplasm] + Hexadecanoate (n-C16:0) [periplasm] → AMP [cytosol] + H+ [cytosol] + Palmitoyl-CoA (n-C16:0CoA) [cytosol] + Diphosphate [cytosol]
   Genes: fadK [b1701] or fadD [b1805]

109. Fatty-acid-CoA thioesterase (hexadecanoate), EC 3.1.2.22, 3.1.2.2
   H2O + Palmitoyl-CoA (n-C16:0CoA) → CoA + H+ + Hexadecanoate (n-C16:0)  (cytosol)
   Genes: tesB [b0452]

110. Fatty-acid-CoA ligase (hexadecenoate transport via vectoral Co-A coupling)
   ATP [cytosol] + CoA [cytosol] + H+ [periplasm] + Hexadecenoate (n-C16:1) [periplasm] → AMP [cytosol] + H+ [cytosol] + Hexadecenoyl-CoA (n-C16:1CoA) [cytosol] + Diphosphate [cytosol]
   Genes: fadD [b1805] or fadK [b1701]

111. Fatty-acid-CoA thioesterase (hexadecenoate)
   H2O + Hexadecenoyl-CoA (n-C16:1CoA) → CoA + H+ + Hexadecenoate (n-C16:1)  (cytosol)
   Genes: tesB [b0452]

112. Fatty-acid-CoA ligase (octadecanoate transport via vectoral Co-A coupling)
   ATP [cytosol] + CoA [cytosol] + H+ [periplasm] + Octadecanoate (n-C18:0) [periplasm] → AMP [cytosol] + H+ [cytosol] + Diphosphate [cytosol] + Stearoyl-CoA (n-C18:0CoA) [cytosol]
   Genes: fadK [b1701] or fadD [b1805]

113. Fatty-acid-CoA thioesterase (octadecanoate), EC 3.1.2.2
   H2O + Stearoyl-CoA (n-C18:0CoA) → CoA + H+ + Octadecanoate (n-C18:0)  (cytosol)
   Genes: tesB [b0452]

114. Fatty-acid-CoA ligase (octadecenoate transport via vectoral Co-A coupling)
   ATP [cytosol] + CoA [cytosol] + H+ [periplasm] + Octadecenoate (n-C18:1) [periplasm] → AMP [cytosol] + H+ [cytosol] + Octadecenoyl-CoA (n-C18:1CoA) [cytosol] + Diphosphate [cytosol]
   Genes: fadD [b1805] or fadK [b1701]

115. Fatty-acid-CoA thioesterase (octadecenoate)
   H2O + Octadecenoyl-CoA (n-C18:1CoA) → CoA + H+ + Octadecenoate (n-C18:1)  (cytosol)
   Genes: tesB [b0452]

116. Fatty-acid-CoA ligase (hexanoate transport via vectoral Co-A coupling)
   ATP [cytosol] + CoA [cytosol] + H+ [periplasm] + Hexanoate (n-C6:0) [periplasm] → AMP [cytosol] + H+ [cytosol] + Hexanoyl-CoA (n-C6:0CoA) [cytosol] + Diphosphate [cytosol]
   Genes: fadD [b1805] or fadK [b1701]

117. Fatty-acid-CoA thioesterase (hexanoate)
   H2O + Hexanoyl-CoA (n-C6:0CoA) → CoA + H+ + Hexanoate (n-C6:0)  (cytosol)
   Genes: tesB [b0452]

118. Fatty-acid-CoA ligase (octanoate transport via vectoral Co-A coupling)
   ATP [cytosol] + CoA [cytosol] + H+ [periplasm] + Octanoate (n-C8:0) [periplasm] → AMP [cytosol] + H+ [cytosol] + Octanoyl-CoA (n-C8:0CoA) [cytosol] + Diphosphate [cytosol]
   Genes: fadD [b1805] or fadK [b1701]

119. Fatty-acid-CoA thioesterase (octanoate)
   H2O + Octanoyl-CoA (n-C8:0CoA) → CoA + H+ + Octanoate (n-C8:0)  (cytosol)
   Genes: tesB [b0452]

120. UTP-glucose-1-phosphate uridylyltransferase (irreversible), EC 2.7.7.9, 2.7.7.64
   D-Glucose 1-phosphate + H+ + UTP → Diphosphate + UDPglucose  (cytosol)
   Genes: galU [b1236]

121. UDPglucose 6-dehydrogenase, EC 1.1.1.22
   H2O + 2 NAD+ + UDPglucose → 3 H+ + 2 NADH + UDP-D-glucuronate  (cytosol)
   Genes: ugd [b2028]

122. Glutamate racemase, EC 5.1.1.3
   D-Glutamate ⇌ L-Glutamate  (cytosol)
   Genes: murI [b3967]

123. Glutamine-fructose-6-phosphate transaminase, EC 2.6.1.16
   D-Fructose 6-phosphate + L-Glutamine → D-Glucosamine 6-phosphate + L-Glutamate  (cytosol)
   Genes: glmS [b3729]

124. Phosphoglucosamine mutase, EC 5.4.2.10
   D-Glucosamine 1-phosphate ⇌ D-Glucosamine 6-phosphate  (cytosol)
   Genes: glmM [b3176]

125. Myo-inositol 1-phosphatase, EC 3.1.3.25
   H2O + 1D-myo-Inositol 1-phosphate → Myo-Inositol + Phosphate  (cytosol)
   Genes: suhB [b2533]

126. Undecaprenyl-diphosphatase
   H2O + Undecaprenyl diphosphate → H+ + Phosphate + Undecaprenyl phosphate  (cytosol)
   Genes: ybjG [b0841] or pgpB [b1278] or bacA [b3057]

127. Undecaprenyl-diphosphatase (periplasm)
   H2O + Undecaprenyl diphosphate → H+ + Phosphate + Undecaprenyl phosphate  (periplasm)
   Genes: pgpB [b1278] or bacA [b3057] or ybjG [b0841]

128. UDPgalactopyranose mutase, EC 5.4.99.9
   UDPgalactose → UDP-D-galacto-1,4-furanose  (cytosol)
   Genes: glf [b2036]

129. GDP-4-dehydro-6-deoxy-D-mannose epimerase, EC 5
   GDP-4-dehydro-6-deoxy-D-mannose → GDP-4-oxo-L-fucose  (cytosol)
   Genes: fcl [b2052]

130. GDP-4-oxo-L-fucose reductase, EC 1.1.1.271
   GDP-4-oxo-L-fucose + H+ + NADPH → GDP-L-fucose + NADP+  (cytosol)
   Genes: fcl [b2052]

131. GDP-mannose mannosyl hydrolase
   GDP-D-mannose + H2O → GDP + H+ + D-Mannose  (cytosol)
   Genes: gmm [b2051]

132. GDP-mannose phyrophosphatase, EC 3.6.1.-, 3.6.1.21
   GDP-D-mannose + H2O → GMP + 2 H+ + D-Mannose 1-phosphate  (cytosol)
   Genes: nudK [b2467]

133. Mannose-1-phosphate guanylyltransferase (GDP), EC 2.7.7.22
   GDP + H+ + D-Mannose 1-phosphate → GDP-D-mannose + Phosphate  (cytosol)
   Genes: cpsB [b2049]

134. GDP-D-mannose dehydratase, EC 4.2.1.47
   GDP-D-mannose → GDP-4-dehydro-6-deoxy-D-mannose + H2O  (cytosol)
   Genes: gmd [b2053]

Subsystem: Cell Envelope Biosynthesis